DEET (part 1 of 2)
Homo sapiens, Comparative Toxicogenomics Database, MeSH D003671

DEET results in decreased expression of mRNA:
- ABCB11, ADRA1A, BTNL9, C1orf226, CYP4A11, CYP4A22, DNAH5, GPR153, HAPLN3, HSD3B1, NOS1AP, PCDH11X, PLCH2, SPATA46, TAT, TRABD2B, UROC1 (PMID 27091632)
- AQP7P1, EOLA1-DT, ERVK13-1, LINC00482, LINC01000, LINC01004, LINC01554, LINC02499, MALAT1, NEAT1, PDXDC2P, PFN1P2, PSORS1C3, SCART1, WASH5P (PMID 28991164)

DEET results in increased expression of mRNA:
- ADRB1, ALDH3A1, ALPI, CXCL13, CYB5A, CYP1A1, CYP2A13, CYP2A7, CYP2B7P, CYP2C8, CYP2C9, CYP3A43, CYP3A5, CYP3A7, DIO1, EPHX1, FOXN4, GSTA2, HSD17B13, POR, TNFRSF19 (PMID 27091632)
- CYP1A2, CYP2A6, CYP2B6, CYP3A4 (PMID 19326769)
- HCP5 (PMID 28991164)

DEET results in decreased activity of protein:
- ACHE, BCHE (PMID 21354413)

Interactions in context:
- [fipronil co-treated with DEET] results in decreased expression of A1BG-AS1 mRNA (PMID 28991164)
- [fipronil co-treated with DEET] results in decreased expression of ABCC6P1 mRNA (PMID 28991164)
- [fipronil co-treated with DEET] results in decreased expression of ADAM1A mRNA (PMID 28991164)
- [fipronil co-treated with DEET] results in decreased expression of ADORA2A-AS1 mRNA (PMID 28991164)
- [fipronil co-treated with DEET] results in decreased expression of ADRA1A mRNA (PMID 27091632)
- [fipronil co-treated with DEET] results in decreased expression of ADRA1B mRNA (PMID 27091632)
- [fipronil co-treated with DEET] results in increased expression of ADRA2C mRNA (PMID 27091632)
- [fipronil co-treated with DEET] results in increased expression of ADRB1 mRNA (PMID 27091632)
- [fipronil co-treated with DEET] results in increased expression of ADRB2 mRNA (PMID 27091632)
- [fipronil co-treated with DEET] results in decreased expression of AFDN-DT mRNA (PMID 28991164)
- [fipronil co-treated with DEET] results in decreased expression of AFF1-AS1 mRNA (PMID 28991164)
- [fipronil co-treated with DEET] results in decreased expression of AFG3L1P mRNA (PMID 28991164)
- [fipronil co-treated with DEET] results in decreased expression of AKR1C8 mRNA (PMID 28991164)
- [fipronil co-treated with DEET] results in decreased expression of AKR7L mRNA (PMID 28991164)
- [fipronil co-treated with DEET] results in decreased expression of ALG1L9P mRNA (PMID 28991164)
- [fipronil co-treated with DEET] results in increased expression of ALPI mRNA (PMID 27091632)
- [fipronil co-treated with DEET] results in decreased expression of ANKRD20A12P mRNA (PMID 28991164)
- [fipronil co-treated with DEET] results in decreased expression of ANKRD20A9P mRNA (PMID 28991164)
- [fipronil co-treated with DEET] results in decreased expression of ANKRD36BP1 mRNA (PMID 28991164)
- [DEET affects the localization of Phosphatidylserines] promotes the reaction [ANXA5 protein binds to Phosphatidylserines] (PMID 30880218)
- DEET promotes the reaction [ANXA5 protein binds to Phosphatidylserines] (PMID 30880218)
- [fipronil co-treated with DEET] results in decreased expression of APOC1P1 mRNA (PMID 28991164)
- [fipronil co-treated with DEET] results in decreased expression of AQP7P1 mRNA (PMID 28991164)
- [fipronil co-treated with DEET] results in decreased expression of AR mRNA (PMID 27091632)
- [fipronil co-treated with DEET] results in decreased expression of ARHGAP27P1-BPTFP1-KPNA2P3 mRNA (PMID 28991164)
- [fipronil co-treated with DEET] results in decreased expression of ASB16-AS1 mRNA (PMID 28991164)
- [fipronil co-treated with DEET] results in decreased expression of AZGP1P1 mRNA (PMID 28991164)
- [fipronil co-treated with DEET] results in decreased expression of BAIAP2-DT mRNA (PMID 28991164)
- [fipronil co-treated with DEET] results in decreased expression of BEND3P3 mRNA (PMID 28991164)
- [fipronil co-treated with DEET] results in increased expression of BMS1P20 mRNA (PMID 28991164)
- [fipronil co-treated with DEET] results in decreased expression of BMS1P4 mRNA (PMID 28991164)
- [fipronil co-treated with DEET] results in increased expression of BRINP2 mRNA (PMID 27091632)
- [fipronil co-treated with DEET] results in decreased expression of BTN2A3P mRNA (PMID 28991164)
- [fipronil co-treated with DEET] results in decreased expression of C10ORF143 mRNA (PMID 28991164)
- [fipronil co-treated with DEET] results in decreased expression of C2CD4D-AS1 mRNA (PMID 28991164)
- [fipronil co-treated with DEET] results in decreased expression of C2ORF92 mRNA (PMID 28991164)
- [fipronil co-treated with DEET] results in decreased expression of C3P1 mRNA (PMID 28991164)
- [fipronil co-treated with DEET] results in increased expression of CA12 mRNA (PMID 27091632)
- [fipronil co-treated with DEET] results in decreased expression of CABP4 mRNA (PMID 27091632)
- [fipronil co-treated with DEET] results in increased expression of CALCB mRNA (PMID 27091632)
- [fipronil co-treated with DEET] results in increased expression of CALHM4 mRNA (PMID 27091632)
- [fipronil co-treated with DEET] results in decreased expression of CCDC144BP mRNA (PMID 28991164)
- [fipronil co-treated with DEET] results in decreased expression of CCDC18-AS1 mRNA (PMID 28991164)
- [fipronil co-treated with DEET] results in decreased expression of CCDC200 mRNA (PMID 28991164)
- [fipronil co-treated with DEET] results in increased expression of CCZ1P-OR7E38P mRNA (PMID 28991164)
- [fipronil co-treated with DEET] results in decreased expression of CDKN2B-AS1 mRNA (PMID 28991164)
- [fipronil co-treated with DEET] results in decreased expression of CEACAM22P mRNA (PMID 28991164)
- [fipronil co-treated with DEET] results in decreased expression of CES1P1 mRNA (PMID 28991164)
- [fipronil co-treated with DEET] results in increased expression of CIDECP1 mRNA (PMID 28991164)
- [fipronil co-treated with DEET] results in decreased expression of CLUHP3 mRNA (PMID 28991164)
- [fipronil co-treated with DEET] results in decreased expression of CMAHP mRNA (PMID 28991164)
- [fipronil co-treated with DEET] results in decreased expression of CROCCP2 mRNA (PMID 28991164)
- [fipronil co-treated with DEET] results in decreased expression of CROCCP3 mRNA (PMID 28991164)
- [fipronil co-treated with DEET] results in decreased expression of CRYZL2P mRNA (PMID 28991164)
- [fipronil co-treated with DEET] results in decreased expression of CTSLP2 mRNA (PMID 28991164)
- [fipronil co-treated with DEET] results in decreased expression of CUTALP mRNA (PMID 28991164)
- [fipronil co-treated with DEET] results in increased expression of CYB5A mRNA (PMID 27091632)
- [fipronil co-treated with DEET] results in increased expression of CYP1A1 mRNA (PMID 27091632)
- CYP1A2 protein results in increased metabolism of DEET (PMID 11854147)
- [fipronil co-treated with DEET] results in increased expression of CYP1A2 mRNA (PMID 27091632)
- [fipronil co-treated with DEET] results in decreased expression of CYP20A1 mRNA (PMID 27091632)
- [fipronil co-treated with DEET] results in increased expression of CYP21A2 mRNA (PMID 27091632)
- [fipronil co-treated with DEET] results in increased expression of CYP26A1 mRNA (PMID 27091632)
- [fipronil co-treated with DEET] results in increased expression of CYP26B1 mRNA (PMID 27091632)
- [fipronil co-treated with DEET] results in decreased expression of CYP27C1 mRNA (PMID 27091632)
- CYP2A6 protein results in increased metabolism of DEET (PMID 11854147)
- [fipronil co-treated with DEET] results in increased expression of CYP2A6 mRNA (PMID 27091632)
- [fipronil co-treated with DEET] results in increased expression of CYP2A7 mRNA (PMID 27091632)
- Chlorpyrifos inhibits the reaction [CYP2B6 protein results in increased metabolism of DEET] (PMID 11854147)
- CYP2B6 protein results in increased metabolism of DEET (PMID 11854147)
- [fipronil co-treated with DEET] results in increased expression of CYP2B6 mRNA (PMID 27091632)
- [fipronil co-treated with DEET] results in increased expression of CYP2B7P mRNA (PMID 27091632, 28991164)
- CYP2C19 protein results in increased metabolism of DEET (PMID 11854147)
- [fipronil co-treated with DEET] results in decreased expression of CYP2C19 mRNA (PMID 27091632)
- [fipronil co-treated with DEET] results in increased expression of CYP2C8 mRNA (PMID 27091632)
- [fipronil co-treated with DEET] results in increased expression of CYP2C9 mRNA (PMID 27091632)
- CYP2D6 protein results in increased metabolism of DEET (PMID 11854147)
- CYP2E1 protein results in increased metabolism of DEET (PMID 11854147)
- [fipronil co-treated with DEET] results in decreased expression of CYP2E1 mRNA (PMID 27091632)
- CYP3A4 protein results in increased metabolism of DEET (PMID 11854147)
- [fipronil co-treated with DEET] results in increased expression of CYP3A4 mRNA (PMID 27091632)
- [fipronil co-treated with DEET] results in increased expression of CYP3A43 mRNA (PMID 27091632)
- CYP3A5 protein results in increased metabolism of DEET (PMID 11854147)
- [fipronil co-treated with DEET] results in increased expression of CYP3A5 mRNA (PMID 27091632)
- [fipronil co-treated with DEET] results in increased expression of CYP3A7 mRNA (PMID 27091632)
- [fipronil co-treated with DEET] results in decreased expression of CYP46A1 mRNA (PMID 27091632)
- [fipronil co-treated with DEET] results in decreased expression of CYP4A11 mRNA (PMID 27091632)
- [fipronil co-treated with DEET] results in decreased expression of CYP4A22 mRNA (PMID 27091632)
- [fipronil co-treated with DEET] results in decreased expression of CYP4F12 mRNA (PMID 27091632)
- [fipronil co-treated with DEET] results in decreased expression of CYP4F2 mRNA (PMID 27091632)
- [fipronil co-treated with DEET] results in increased expression of CYP4F22 mRNA (PMID 27091632)
- [fipronil co-treated with DEET] results in decreased expression of CYP4V2 mRNA (PMID 27091632)
- [fipronil co-treated with DEET] results in decreased expression of CYP8B1 mRNA (PMID 27091632)
- [fipronil co-treated with DEET] results in increased expression of CYTOR mRNA (PMID 28991164)
- [fipronil co-treated with DEET] results in increased expression of DANCR mRNA (PMID 28991164)
- [fipronil co-treated with DEET] results in decreased expression of DENND10P1 mRNA (PMID 28991164)
- [fipronil co-treated with DEET] results in increased expression of DIO1 mRNA (PMID 27091632)
- [fipronil co-treated with DEET] results in decreased expression of DIO3OS mRNA (PMID 28991164)
- [fipronil co-treated with DEET] results in decreased expression of DNAJC27-AS1 mRNA (PMID 28991164)
- [fipronil co-treated with DEET] results in decreased expression of DNM1P41 mRNA (PMID 28991164)
- [fipronil co-treated with DEET] results in decreased expression of DPY19L2P2 mRNA (PMID 28991164)
- [fipronil co-treated with DEET] results in increased expression of DRAIC mRNA (PMID 28991164)
- [fipronil co-treated with DEET] results in decreased expression of ENTPD3-AS1 mRNA (PMID 28991164)
- [fipronil co-treated with DEET] results in decreased expression of EOLA1-DT mRNA (PMID 28991164)
- [fipronil co-treated with DEET] results in decreased expression of EOLA2-DT mRNA (PMID 28991164)
- [fipronil co-treated with DEET] results in decreased expression of EP400P1 mRNA (PMID 28991164)
- [fipronil co-treated with DEET] results in increased expression of EPB41L4A-AS1 mRNA (PMID 28991164)
- [fipronil co-treated with DEET] results in decreased expression of EPCIP mRNA (PMID 27091632)
- [fipronil co-treated with DEET] results in decreased expression of ERVK13-1 mRNA (PMID 28991164)
- [fipronil co-treated with DEET] results in decreased expression of ESPNP mRNA (PMID 28991164)
- [fipronil co-treated with DEET] results in decreased expression of ESR1 mRNA (PMID 27091632)
- [fipronil co-treated with DEET] results in decreased expression of ESR2 mRNA (PMID 27091632)
- [fipronil co-treated with DEET] results in decreased expression of ESRG mRNA (PMID 28991164)
- [fipronil co-treated with DEET] results in increased expression of EXOC3-AS1 mRNA (PMID 28991164)
- [fipronil co-treated with DEET] results in decreased expression of F11-AS1 mRNA (PMID 28991164)
- [fipronil co-treated with DEET] results in decreased expression of FAHD2CP mRNA (PMID 28991164)
- [fipronil co-treated with DEET] results in decreased expression of FAM153CP mRNA (PMID 28991164)
- [fipronil co-treated with DEET] results in decreased expression of FAM245A mRNA (PMID 28991164)
- [fipronil co-treated with DEET] results in decreased expression of FAM41C mRNA (PMID 28991164)
- [fipronil co-treated with DEET] results in decreased expression of FAM86B3P mRNA (PMID 28991164)
- [fipronil co-treated with DEET] results in increased expression of FAM86DP mRNA (PMID 28991164)
- [fipronil co-treated with DEET] results in decreased expression of FAM86EP mRNA (PMID 28991164)
- [fipronil co-treated with DEET] results in increased expression of FAM86FP mRNA (PMID 28991164)
- [fipronil co-treated with DEET] results in increased expression of FBLL1 mRNA (PMID 28991164)
- [fipronil co-treated with DEET] results in increased expression of FGF7P6 mRNA (PMID 28991164)
- [fipronil co-treated with DEET] results in increased expression of FKBP9P1 mRNA (PMID 28991164)
- [fipronil co-treated with DEET] results in decreased expression of FRG1HP mRNA (PMID 28991164)
- [fipronil co-treated with DEET] results in decreased expression of FRG1JP mRNA (PMID 28991164)
- [fipronil co-treated with DEET] results in decreased expression of FTX mRNA (PMID 28991164)
- [fipronil co-treated with DEET] results in decreased expression of GARS1-DT mRNA (PMID 28991164)
- [fipronil co-treated with DEET] results in increased expression of GAS5 mRNA (PMID 28991164)
- [fipronil co-treated with DEET] results in decreased expression of GAS6-AS1 mRNA (PMID 28991164)
- [fipronil co-treated with DEET] results in increased expression of GBP1P1 mRNA (PMID 28991164)
- [fipronil co-treated with DEET] results in decreased expression of GCSHP3 mRNA (PMID 28991164)
- [fipronil co-treated with DEET] results in decreased expression of GHR mRNA (PMID 27091632)
- [fipronil co-treated with DEET] results in increased expression of GIHCG mRNA (PMID 28991164)
- [fipronil co-treated with DEET] results in decreased expression of GLUD1P3 mRNA (PMID 28991164)
- [fipronil co-treated with DEET] results in decreased expression of GOLGA2P5 mRNA (PMID 28991164)
- [fipronil co-treated with DEET] results in increased expression of GOLGA2P7 mRNA (PMID 28991164)
- [fipronil co-treated with DEET] results in decreased expression of GOLGA8IP mRNA (PMID 28991164)
- [fipronil co-treated with DEET] results in decreased expression of GOLGA8S mRNA (PMID 28991164)
- [fipronil co-treated with DEET] results in decreased expression of GOLGA8T mRNA (PMID 28991164)
- [fipronil co-treated with DEET] results in decreased expression of GREB1 mRNA (PMID 27091632)
- [fipronil co-treated with DEET] results in decreased expression of GREP1 mRNA (PMID 28991164)
- [fipronil co-treated with DEET] results in decreased expression of GSG1 mRNA (PMID 27091632)
- [fipronil co-treated with DEET] results in increased expression of GSTA2 mRNA (PMID 27091632)
- [fipronil co-treated with DEET] results in decreased expression of GTF2H2B mRNA (PMID 28991164)
- [fipronil co-treated with DEET] results in increased expression of GTF2IP4 mRNA (PMID 28991164)
- [fipronil co-treated with DEET] results in decreased expression of GUSBP11 mRNA (PMID 28991164)
- [fipronil co-treated with DEET] results in decreased expression of GUSBP14 mRNA (PMID 28991164)
- [fipronil co-treated with DEET] results in decreased expression of GUSBP17 mRNA (PMID 28991164)
- [fipronil co-treated with DEET] results in decreased expression of GUSBP2 mRNA (PMID 28991164)
- [fipronil co-treated with DEET] results in decreased expression of GUSBP3 mRNA (PMID 28991164)
- [fipronil co-treated with DEET] results in increased expression of H19 mRNA (PMID 28991164)
- [fipronil co-treated with DEET] results in increased expression of HCG26 mRNA (PMID 28991164)
- [fipronil co-treated with DEET] results in decreased expression of HCG27 mRNA (PMID 28991164)
- [fipronil co-treated with DEET] results in increased expression of HCP5 mRNA (PMID 28991164)
- [fipronil co-treated with DEET] results in decreased expression of HECTD2-AS1 mRNA (PMID 28991164)
- [fipronil co-treated with DEET] results in increased expression of HEIH mRNA (PMID 28991164)
- [fipronil co-treated with DEET] results in decreased expression of HERC2P4 mRNA (PMID 28991164)
- [fipronil co-treated with DEET] results in decreased expression of HERC2P7 mRNA (PMID 28991164)
- [fipronil co-treated with DEET] results in decreased expression of HISLA mRNA (PMID 28991164)
- [fipronil co-treated with DEET] results in decreased expression of HLA-DRB6 mRNA (PMID 28991164)
- [fipronil co-treated with DEET] results in decreased expression of HLA-H mRNA (PMID 28991164)
- [fipronil co-treated with DEET] results in decreased expression of HLA-J mRNA (PMID 28991164)
- [fipronil co-treated with DEET] results in decreased expression of HLA-L mRNA (PMID 28991164)
- [fipronil co-treated with DEET] results in decreased expression of HMGCS2 mRNA (PMID 27091632)
- [fipronil co-treated with DEET] results in decreased expression of HNF1A-AS1 mRNA (PMID 28991164)
- [fipronil co-treated with DEET] results in decreased expression of HSD11B1 mRNA (PMID 27091632)
- [fipronil co-treated with DEET] results in increased expression of HSD17B11 mRNA (PMID 27091632)
- [fipronil co-treated with DEET] results in decreased expression of HSD17B13 mRNA (PMID 27091632)
- [fipronil co-treated with DEET] results in increased expression of HSD17B14 mRNA (PMID 27091632)
- [fipronil co-treated with DEET] results in decreased expression of HSD17B3 mRNA (PMID 27091632)
- [fipronil co-treated with DEET] results in decreased expression of HSD17B6 mRNA (PMID 27091632)
- [fipronil co-treated with DEET] results in decreased expression of HSD3B1 mRNA (PMID 27091632)
- [fipronil co-treated with DEET] results in increased expression of HSDL1 mRNA (PMID 27091632)
- [fipronil co-treated with DEET] results in decreased expression of HTATSF1P2 mRNA (PMID 28991164)
- [fipronil co-treated with DEET] results in increased expression of HTR3A mRNA (PMID 27091632)
- [fipronil co-treated with DEET] results in increased expression of HTRA3 mRNA (PMID 27091632)
- [fipronil co-treated with DEET] results in decreased expression of HTRA4 mRNA (PMID 27091632)
- [fipronil co-treated with DEET] results in decreased expression of IGF1 mRNA (PMID 27091632)
- [fipronil co-treated with DEET] results in decreased expression of INS mRNA (PMID 27091632)
- [fipronil co-treated with DEET] results in decreased expression of IQANK1 mRNA (PMID 28991164)
- [fipronil co-treated with DEET] results in decreased expression of KC6 mRNA (PMID 28991164)
- [fipronil co-treated with DEET] results in decreased expression of KCNQ1OT1 mRNA (PMID 28991164)
- [fipronil co-treated with DEET] results in decreased expression of KLK14 mRNA (PMID 27091632)
- [fipronil co-treated with DEET] results in decreased expression of KMT2E-AS1 mRNA (PMID 28991164)
- [fipronil co-treated with DEET] results in decreased expression of LASP1NB mRNA (PMID 28991164)
- [fipronil co-treated with DEET] results in decreased expression of LHX4-AS1 mRNA (PMID 28991164)
